Cell wall/membrane/envelope biogenesis
Bacteria and Archaea, COG database 2024

Orthologous groups:
- WecB: UDP-N-acetylglucosamine 2-epimerase (COG0381)
- AglD2: Predicted membrane flippase AglD2/YbhN, UPF0104 family (COG0392)
- WecE: dTDP-4-amino-4,6-dideoxygalactose transaminase (COG0399)
- BtpA: Membrane biogenesis protein, BtpA/SgcQ family (COG0434)
- RfaB: Lipopolysaccharide 1,6-galactosyltransferase, GT1 family (COG0438)
- GlmS: Glucosamine 6-phosphate synthetase, contains amidotransferase and phosphosugar isomerase domains (COG0449)
- WcaG: Nucleoside-diphosphate-sugar epimerase (COG0451)
- WcaA: Glycosyltransferase involved in cell wall bisynthesis (COG0463)
- SpoVK: AAA+-type ATPase, SpoVK/Ycf46/Vps4 family (COG0464)
- Rfe: UDP-N-acetylmuramyl pentapeptide phosphotransferase/UDP-N-acetylglucosamine-1-phosphate transferase/archaeal AglH (COG0472)
- Glf: UDP-galactopyranose mutase (COG0562)
- DedA: Undecaprenyl phosphate translocase (flippase), DedA/Tvp38 family (COG0586)
- LspA: Lipoprotein signal peptidase (COG0597)
- TagD: Glycerol-3-phosphate cytidylyltransferase, cytidylyltransferase family (COG0615)
- MscS: Small-conductance mechanosensitive channel MscS (COG0668)
- WecC: UDP-N-acetyl-D-mannosaminuronate dehydrogenase (COG0677)
- Lgt: Prolipoprotein diacylglyceryltransferase (COG0682)
- YidC: Membrane protein insertase Oxa1/YidC/SpoIIIJ (COG0706)
- MurG: UDP-N-acetylglucosamine:LPS N-acetylglucosamine transferase (COG0707)
- MurJ: Lipid II flippase MurJ/MviN (peptidoglycan biosynthesis) (COG0728)
- TamA: Outer membrane translocation and assembly module TamA (COG0729)
- NlpD: Murein endopeptidase or hydrolase activator MepM/NlpD, contains LysM domain (COG0739)
- MltE: Soluble lytic murein transglycosylase or regulatory protein ( may contain LysM/invasin domain), , includes type III secretion system proteins IagB/IpgF/YsaH (COG0741)
- MrcB: Penicillin-binding protein 1B/1F, peptidoglycan  transglycosylase/transpeptidase (COG0744)
- YidD: Membrane-anchored protein YidD, putatitve component of membrane protein insertase Oxa1/YidC/SpoIIIJ (COG0759)
- LpxB: Lipid A disaccharide synthetase (COG0763)
- MurA: UDP-N-acetylglucosamine enolpyruvyl transferase (COG0766)
- MlaE: Permease subunit MlaE of the ABC-type intermembrane phospholipid transporter Mla (COG0767)
- MurE: UDP-N-acetylmuramyl tripeptide synthase (COG0769)
- MurF: UDP-N-acetylmuramyl pentapeptide synthase (COG0770)
- MurD: UDP-N-acetylmuramoylalanine-D-glutamate ligase (COG0771)
- MurC: UDP-N-acetylmuramate-alanine ligase MurC and related ligases, MurC/Mpl family (COG0773)
- LpxC: UDP-3-O-acyl-N-acetylglucosamine deacetylase (COG0774)
- Alr: Alanine racemase (COG0787)
- NlpC: Cell wall-associated hydrolase, NlpC_P60 family (COG0791)
- LptF: Lipopolysaccharide export LptBFGC system, permease protein LptF (COG0795)
- MurI: Glutamate racemase (COG0796)
- RlpA: Peptidoglycan lytic transglycosylase RlpA, contains C-terminal SPOR domain (COG0797)
- TonB: Periplasmic protein TonB, links inner and outer membranes (COG0810)
- MurB: UDP-N-acetylenolpyruvoylglucosamine reductase (COG0812)
- Lnt: Apolipoprotein N-acyltransferase (COG0815)
- CpsB: Mannose-1-phosphate guanylyltransferase (COG0836)
- AcrA: Multidrug efflux pump subunit AcrA (membrane-fusion protein) (COG0845)
- RfaF: ADP-heptose:LPS heptosyltransferase (COG0859)
- AmiC: N-acetylmuramoyl-L-alanine amidase (COG0860)
- Ugd: UDP-glucose 6-dehydrogenase (COG1004)
- LpxA: Acyl-[acyl carrier protein]--UDP-N-acetylglucosamine O-acyltransferase (COG1043)
- LpxD: UDP-3-O-[3-hydroxymyristoyl] glucosamine N-acyltransferase (COG1044)
- NeuA: CMP-N-acetylneuraminic acid synthetase, NeuA/PseF family (COG1083)
- EpsC: NDP-sugar epimerase, includes UDP-N-acetylglucosamine 4,6-dehydratase EpsC (COG1086)
- GalE: UDP-glucose 4-epimerase (COG1087)
- RfbB: dTDP-D-glucose 4,6-dehydratase (COG1088)
- Gmd: GDP-D-mannose dehydratase (COG1089)
- RfbD: dTDP-4-dehydrorhamnose reductase (COG1091)
- MlaF: ATPase subunit MlaF of the ABC-type intermembrane phospholipid transporter Mla (COG1127)
- MdlB: ABC-type multidrug and LPS transport system, ATPase and permease component MsbA (COG1132)
- LolD: ABC-type lipoprotein targeting system ATPase component LolD (COG1136)
- LptB: ABC-type lipopolysaccharide export system, ATPase component (COG1137)
- DdlA: D-alanine-D-alanine ligase or related ATP-grasp enzyme (COG1181)
- GlmU: Bifunctional protein GlmU, N-acetylglucosamine-1-phosphate-uridyltransferase/glucosamine-1-phosphate-acetyltransferase (COG1207)
- RmlA1: dTDP-glucose pyrophosphorylase (COG1209)
- GalU: UTP-glucose-1-phosphate uridylyltransferase (COG1210)
- KdsB: CMP-2-keto-3-deoxyoctulosonic acid synthetase (COG1212)
- BetT: Choline-glycine betaine transporter (COG1292)
- Cps2a: Anionic cell wall polymer biosynthesis enzyme TagV/TagU,  LytR-Cps2A-Psr (LCP) family (peptidoglycan teichoic acid transferase) (COG1316)
- LrgB: Putative effector of murein hydrolase (COG1346)
- MdoB: Phosphoglycerol transferase MdoB/OpgB, AlkP superfamily (COG1368)
- ErfK: Lipoprotein-anchoring transpeptidase ErfK/SrfK (COG1376)
- LysM: LysM repeat (COG1388)
- YaeI: Phosphohydrolase of MPP superfamily, includes undecaprenyl diphosphate-linked teichoic acid hydrolase UpsH/YpbG (COG1408)
- Oxa1: Archaeal membrane insertase Oxa1/YidC (COG1422)
- ElyC: Lipid carrier protein ElyC involved in cell wall biogenesis, DUF218 family (COG1434)
- RfaJ: Lipopolysaccharide biosynthesis protein, LPS:glycosyltransferase (COG1442)
- LptD: Lipopolysaccharide export system protein LptD/OstA, potential outer membrane flippase (COG1452)
- MlaD: Periplasmic subunit MlaD of the ABC-type intermembrane phospholipid transporter Mla (COG1463)
- KdtA: 3-deoxy-D-manno-octulosonic-acid transferase (COG1519)
- BamB: Outer membrane protein assembly factor BamB, contains beta-propeller repeat (COG1520)
- TolC: Outer membrane protein TolC (COG1538)
- MltG: Endolytic transglycosylase MltG, terminates peptidoglycan polymerization (COG1559)
- Wza: Periplasmic protein Wza involved in polysaccharide export, contains SLBB domain of the beta-grasp fold (COG1596)
- LdcA: Muramoyltetrapeptide carboxypeptidase LdcA (peptidoglycan recycling) (COG1619)
- LpxK: Tetraacyldisaccharide-1-P 4'-kinase (Lipid A 4'-kinase) (COG1663)
- DacC: D-alanyl-D-alanine carboxypeptidase (COG1686)
- DltB: D-alanyl-lipoteichoic acid acyltransferase DltB, MBOAT superfamily (COG1696)
- LemA: Magnetosome formation protein MamQ, lipoprotein antigen LemA family (COG1704)
- FlgJ: Flagellum-specific peptidoglycan hydrolase FlgJ (COG1705)
- OsmF: Periplasmic glycine betaine/choline-binding (lipo)protein of an ABC-type transport system (osmoprotectant binding protein) (COG1732)
- KdsC: 3-deoxy-D-manno-octulosonate 8-phosphate phosphatase KdsC and related HAD superfamily phosphatases (COG1778)
- RacX: Amino acid racemase YgeA (COG1794)
- ArnT: PMT family glycosyltransferase ArnT/Agl22, involved in glycosylation of proteins and lipid IVA (COG1807)
- MJ0419: Uncharacterized membrane protein MJ0419, predicted role in archaeal polysaccharide biosynthesis (COG1822)
- OafA: Peptidoglycan/LPS O-acetylase OafA/YrhL, contains acyltransferase and SGNH-hydrolase domains (COG1835)
- PspA: Phage shock protein A involved in membrane remodeling, PspA/Vipp1/IM30 family (COG1842)
- SpsF: Spore coat polysaccharide biosynthesis protein SpsF, cytidylyltransferase family (COG1861)
- LdcB: LD-carboxypeptidase LdcB, LAS superfamily (COG1876)
- TagB: CDP-glycerol glycerophosphotransferase, TagB/SpsB family (COG1887)
- RfbC: dTDP-4-dehydrorhamnose 3,5-epimerase or related enzyme (COG1898)
- WecG: UDP-N-acetyl-D-mannosaminuronic acid transferase, WecB/TagA/CpsF family (COG1922)
- LptA: Lipopolysaccharide export system protein LptA (COG1934)
- MscL: Large-conductance mechanosensitive channel MscL (COG1970)
- DacB: D-alanyl-D-alanine carboxypeptidase (COG2027)
- UndP: Undecaprenyl phosphate translocase (flippase), DUF368 family (COG2035)
- RemA: Regulator of extracellular matrix RemA, YlzA/DUF370 family (COG2052)
- SpsE: Sialic acid synthase SpsE, contains C-terminal SAF domain (COG2089)
- MurQ: N-acetylmuramic acid 6-phosphate (MurNAc-6-P) etherase (COG2103)
- WcaJ: Sugar transferase involved in LPS biosynthesis (colanic, teichoic acid) (COG2148)
- DdpX: D-alanyl-D-alanine dipeptidase (COG2173)
- YqeG: Phosphatidylglycerophosphate phosphatase PgpP/YqeG or related phosphohydrolase, HAD superfamily (COG2179)
- OpgE: Phosphoethanolamine transferase for periplasmic glucans OpgE, AlkP superfamily (COG2194)
- AgaS: Fructoselysine-6-P-deglycase FrlB or related protein, duplicated sugar isomerase (SIS) domain (COG2222)
- RfbX: Membrane protein involved in the export of O-antigen and teichoic acid (COG2244)
- LytB: Putative cell wall-binding domain (amidase enhancer), LytB superfamily (COG2247)
- WcaK: Polysaccharide pyruvyl transferase family protein WcaK (colanic acid biosynthesis) (COG2327)
- FAS1: Surface protein containing fasciclin (FAS1) repeats (COG2335)
- FmhB: Lipid II:glycine glycyltransferase (Peptidoglycan interpeptide bridge formation enzyme) (COG2348)
- YgdD: Membrane protein YgdD, affects sensitivity to antimicrobial peptides, TMEM256/DUF423 family (COG2363)
- AnmK: 1,6-Anhydro-N-acetylmuramate kinase (COG2377)
- PASTA: PASTA domain, binds beta-lactams (COG2815)
- MltA: Membrane-bound lytic murein transglycosylase (COG2821)
- OsmY: Phospholipid-binding membrane integrity protein DolP/YraP/OsmY, contains BON domain (COG2823)
- Skp: Periplasmic chaperone for outer membrane proteins, Skp/HlpA/OmpH family (COG2825)
- PldA: Outer membrane phospholipase A (COG2829)
- LolA: Periplasmic chaperone for outer membrane lipoprotein sorting (COG2834)
- CapA: Poly-gamma-glutamate biosynthesis protein CapA/YwtB (capsule formation), metallophosphatase superfamily (COG2843)
- Ape2: Peptidoglycan O-acetyltransferase, SGNH hydrolase family (COG2845)
- MlaA: Outer membrane channel MlaA of the intermembrane phospholipid transporter MlaABCDEF complex (COG2853)
- MlaC: Periplasmic subunit MlaC of the ABC-type intermembrane phospholipid transporter Mla (COG2854)
- SIMPL: Outer membrane channel-forming protein BP26/OMP28, SIMPL family (COG2859)
- MpaA: Murein tripeptide amidase MpaA (COG2866)
- RfaE: ADP-heptose synthase, bifunctional sugar kinase/adenylyltransferase (COG2870)
- KdsA: 3-deoxy-D-manno-octulosonic acid (KDO) 8-phosphate synthase (COG2877)
- OmpA: Outer membrane protein OmpA and related peptidoglycan-associated (lipo)proteins (COG2885)
- MreD: Cell shape-determining protein MreD (COG2891)
- LpxH: UDP-2,3-diacylglucosamine pyrophosphatase LpxH (COG2908)
- BamE: Outer membrane protein assembly factor BamE (COG2913)
- MdoH: Membrane glycosyltransferase (COG2943)
- SanA: Uncharacterized periplasmic protein SanA, affects membrane permeability for vancomycin (COG2949)
- MltB: Membrane-bound lytic murein transglycosylase B (COG2951)
- LapB: Lipopolysaccharide biosynthesis regulator YciM/LapB, contains six TPR domains and a C-terminal metal-binding domain (COG2956)
- LptE: Lipopolysaccharide export system lipoprotein LptE/RlpB (COG2980)
- AsmA: Outer membrane assembly factor AsmA (COG2982)
- YcbB: Murein L,D-transpeptidase YcbB/YkuD (COG2989)
- PqiA: Intermembrane transporter PqiABC subunit PqiA (COG2995)
- PqiB: Intermembrane transporter PqiABC subunit PqiB (COG3008)
- PqiC: Intermembrane transporter PqiABC lipoprotein subunit PqiC (COG3009)
- CutF: Uncharacterized lipoprotein NlpE involved in copper resistance (COG3015)
- LolB: Outer membrane lipoprotein LolB, involved in outer membrane biogenesis (COG3017)
- AmpD: N-acetyl-anhydromuramyl-L-alanine amidase AmpD (COG3023)
- YafK: Murein L,D-transpeptidase YafK (COG3034)
- Blc: Bacterial lipocalin Blc (COG3040)
- OmpW: Outer membrane protein OmpW (COG3047)
- YxeI: Penicillin V acylase or related amidase, Ntn superfamily (COG3049)
- NanM: N-acetylneuraminic acid mutarotase (COG3055)
- TolA: Membrane protein TolA involved in colicin uptake (COG3064)
- Slp: Starvation-inducible outer membrane lipoprotein Slp (COG3065)
- YgfB: Regulator of beta-lactam resistance, interacts with AlpA, YgfB/UPF0149 family (COG3079)
- YejM: Periplasmic protein PbgA/YejM, regulator of the LPS biosynthesis, AlkP superfamily (COG3083)
- LpoA: Outer membrane lipoprotein LpoA, binds and activates PBP1a (COG3107)
- YcbK: Metallopeptidase MepK/YcbK, cleaves mDAP crosslinks in peptidoglycan, peptidase M15/DUF882 family (COG3108)
- MlaB: MlaB (STAS domain) subunit of the ABC-type intermembrane phospholipid transporter Mla (COG3113)
- LptC: Lipopolysaccharide export system protein LptC (COG3117)
- MdoG: Periplasmic glucan biosynthesis protein OpgG (COG3131)
- SlyB: Outer membrane lipoprotein SlyB (COG3133)
- YdiY: Putative salt-induced outer membrane protein YdiY (COG3137)
- YhdP: Phospholipid transporter to the outer membrane, contains AsmA2 domain (COG3164)
- OmpC: Outer membrane porin OmpC/OmpF/PhoE (COG3203)
- GumC: Tyrosine-protein kinase Wzc involved in exopolysaccharide export, GumC/Wzc1 domain (COG3206)
- YdcZ: Membrane protein involved in production of outer membrane vehicles,YdcZ/DUF606 family (COG3238)
- Tsx: Nucleoside-specific outer membrane channel protein Tsx (COG3248)
- RhaM: L-rhamnose mutarotase (COG3254)
- MscK: Small-conductance mechanosensitive channel MscK (COG3264)
- WecH: Surface polysaccharide O-acyltransferase WecH (COG3274)
- Glycosyltransferase involved in LPS biosynthesis, GR25 family (COG3306)
- RfaL: O-antigen ligase (COG3307)
- BamC: Outer membrane protein assembly factor BamC (COG3317)
- PGRP: Peptidoglycan-binding (PGRP) domain of peptidoglycan hydrolases (COG3409)
- LpoB: Outer membrane lipoprotein LpoB, binds and activates PBP1b (COG3417)
- AidA: Autotransporter adhesin AidA (COG3468)
- Tpd: Uncharacterized conserved protein probably involved in high-affinity Fe2+ transport (COG3470)
- LpxI: UDP-2,3-diacylglucosamine hydrolase LpxI, combines lipid X-binding and nucleotide phosphodiesterase domains (COG3494)
- CmcI: Rhamnose/hydroxycephalosporin O-methyltransferase, CmcI/Rv2959c family (COG3510)
- PlcC: Phospholipase C (COG3511)
- KpsE: Capsule polysaccharide export protein KpsE/RkpR (COG3524)
- LpxR: Lipid A deacylase LpxR, DUF2219 family (COG3528)
- KpsS: Capsule polysaccharide modification protein KpsS (COG3562)
- KpsC: Capsule polysaccharide export protein KpsC/LpsZ (COG3563)
- MupG: 6-phospho-N-acetylmuramidase MupG, DUF871 family (COG3589)
- LomR: Opacity protein LomR and related surface antigens (COG3637)
- OprB: Carbohydrate-selective porin OprB (COG3659)
- OmpV: Outer membrane scaffolding protein for murein synthesis, MipA/OmpV family (COG3713)
- RgpF: Lipopolysaccharide biosynthesis protein (COG3754)
- Acm: Lyzozyme M1 (1,4-beta-N-acetylmuramidase), GH25 family (COG3757)
- SrtA: Sortase (surface protein transpeptidase) (COG3764)
- WzzB: LPS O-antigen chain length determinant protein, WzzB/FepE family (COG3765)
- MepA: Murein endopeptidase MepA (D-alanyl-D-alanine-endopeptidase) (COG3770)
- LapA: Lipopolysaccharide assembly protein YciS/LapA, DUF1049 family (COG3771)
- RrrD: Phage-related lysozyme (muramidase), GH24 family (COG3772)
- OCH1: Mannosyltransferase OCH1 or related enzyme (COG3774)
- L,D-peptidoglycan transpeptidase YkuD, ErfK/YbiS/YcfS/YnhG family (COG3786)
- LarA: Nickel-dependent lactate racemase (COG3875)
- YbbC: Exo-beta-N-acetylmuramidase YbbC/NamZ, DUF1343 family (COG3876)
- MliC: Membrane-bound inhibitor of C-type lysozyme (COG3895)
- ExoD: Exopolysaccharide synthesis protein ExoD (COG3932)
- Surface antigen (COG3942)
- YveK: Capsular polysaccharide biosynthesis protein YveK (COG3944)
- Uncharacterized conserved protein, DUF1919 family (COG3955)
- DltD: Poly-D-alanine transfer protein DltD, involved in esterification of teichoic acids (COG3966)
- DltE: Short-chain dehydrogenase involved in D-alanine esterification of teichoic acids (COG3967)
- SpsG: Spore coat polysaccharide biosynthesis protein SpsG, predicted glycosyltransferase (COG3980)
- Predicted glycosyltransferase involved in capsule biosynthesis (COG4092)
- BamD: Outer membrane protein assembly factor BamD, BamD/ComL family (COG4105)
- Lpp: Outer membrane murein-binding lipoprotein Lpp (COG4238)
- PelG: PelG component of the PelDEFG exopolysaccharide exporter complex (COG4267)
- SMI1: Cell wall assembly regulator SMI1 (Killer toxin-resistance protein 4) (COG4282)
- YoaJ: Peptidoglycan-binding domain, expansin YoaJ (COG4305)
- SphA: Sphingosine uptake channel SphA-related outer membrane channel (COG4313)
- Predicted N-acetylglucosamine transferase involved in capsular polysaccharide biosynthesis, GT61 family (COG4421)
- LpsS: LPS sulfotransferase NodH (COG4424)
- LipA17: Surface antigen (COG4520)
- OmpT: Outer membrane protease (COG4571)
- AcfC: Accessory colonization factor AcfC, contains ABC-type periplasmic domain (COG4588)
- LolC: ABC-type lipoprotein targeting system transmembrane component LolC/LolE (COG4591)
- MltF: Membrane-bound lytic murein transglycosylase MltF (COG4623)
- GT104: Muramidase (phage lambda lysozyme), glycosyl transferase family 104 (COG4678)
- LicC: CTP:phosphocholine cytidylyltransferase LicC (COG4750)
- BamA: Outer membrane protein assembly factor BamA (COG4775)
- BepA: Periplasmic chaperone/metalloprotease BepA/YfgC, contains M48 and TPR domains (COG4783)
- NlpI: Lipoprotein NlpI, contains TPR repeats (COG4785)
- YqfA: Flotillin-like protein FloA/YqfA, UPF0365 family (COG4864)
- ClfA: Clumping factor A-related surface protein, MSCRAMM (microbial surface components recognizing adhesive matrix molecules) family, DEv-IgG fold (COG4932)
- Tpp15: Membrane-anchored lipoprotein Tpp15, contains FMN-binding domain (COG4939)
- RspA: L-alanine-DL-glutamate epimerase or related enzyme of enolase superfamily (COG4948)
- L-rhamnose isomerase (COG4952)
- PbpC: Membrane carboxypeptidase/penicillin-binding protein PbpC (COG4953)
- MrcA: Membrane carboxypeptidase/penicillin-binding protein (COG5009)
- CotH: Spore coat protein CotH (COG5337)
- LptC2: Predicted lipopolysaccharide assembly protein, LptC/YrbK-like family (COG5375)
- DcrB: Lipoprotein DcrB/SciW involved in osmoprotection and C1/C6 phage infection (COG5435)
- Psp3: LGFP repeat-containing protein, may be involved in cell wall binding (COG5479)
- XynC: Glucuronoxylan xylanohydrolase XynC, GH30 family (COG5520)
- YfiM: Predicted membrane-modifying enzyme YfiM, lipocone superfamily (COG5544)
- YifL: Periplasmic lipoprotein LptM/YifL, part of outer membrane beta-barrel assembly machinery (COG5567)
- CotF: Spore coat protein CotF (COG5577)
- Gnt1: N-acetylglucosaminyl transferase (COG5597)
- Protein required for attachment to host cells (COG5622)
- CwlA: N-acetylmuramoyl-L-alanine amidase CwlA (COG5632)
- VanZ: VanZ-like family protein, affects resistance to lipoglycopeptide antibiotics, lipocone superfamily (COG5652)
- EMC6: Membrane protein insertase subunit EMC6 (COG6142)
